Candidate Homo sapiens genes, from OCR of the figure and alias matching: RAPGEF3, RHBDL1, CA3, SLC2A2, GLP1R

Caption: Signaling pathway: Glucose, the major stimulant, via glycolysis and mitochondrial ATP energy production increases the ATP/ADP ratio that leads to the closure of the ATP-sensitive K+ (KATP) channels. The subsequent cellular depolarization activates voltage dependent calcium channels resulting in extracellular Ca2+ influx and fusion of insulin granules with the plasma membrane. The incretin hormone GLP-1 acts on its receptor at β cell plasma membrane to activate adenylyl cyclase and increase intracellular cAMP levels. In turn, cAMP binds and activates protein kinase A and EPAC. EPAC then functions to increase intracellular calcium level from intracellular calcium stores in the endoplasmic reticulum and to increase the number of readily releasable pool of insulin granules at the plasma membrane. The combination of these two processes results in a potentiation of insulin secretion.
Paper: Insulin Granule Biogenesis, Trafficking and Exocytosis. June Chunqiu Hou, et al. Vitam Horm. ;80:473-506. PMC4324607, Figure 16.2
Pathway figure: Signaling pathway: Glucose, the major stimulant, via glycolysis and mitochondrial ATP energy production increases the ATP/ADP ratio that leads to the closure of the ATP-sensitive K+ (KATP) channels
